One subsystem of iEC042_1314, a genome-scale metabolic model of Escherichia coli 042: 52 reactions and 15 genes.

1. Acyl-CoA dehydrogenase (butanoyl-CoA), EC 1.3.99.3, 1.3.8.1, 1.3.99.-, 1.3.3.6, 1.3.8.7
   Butanoyl-CoA + FAD ⇌ Crotonoyl-CoA + FADH2  (cytosol)
   Genes: fadE [EC042_0238]

2. 3-hydroxyacyl-CoA dehydratase (3-hydroxybutanoyl-CoA), EC 4.2.1.150, 4.2.1.17, 4.2.1.55
   (S)-3-Hydroxybutanoyl-CoA ⇌ Crotonoyl-CoA + H2O  (cytosol)
   Genes: fadB [EC042_4224] or fadJ [EC042_2581]

3. Acyl-CoA dehydrogenase (hexanoyl-CoA), EC 1.3.99.3
   FAD + Hexanoyl-CoA (n-C6:0CoA) ⇌ FADH2 + Trans-Hex-2-enoyl-CoA  (cytosol)
   Genes: fadE [EC042_0238]

4. 3-hydroxyacyl-CoA dehydratase (3-hydroxyhexanoyl-CoA), EC 4.2.1.17, 4.2.1.74
   (S)-3-Hydroxyhexanoyl-CoA ⇌ H2O + Trans-Hex-2-enoyl-CoA  (cytosol)
   Genes: fadB [EC042_4224] or fadJ [EC042_2581]

5. Acyl-CoA dehydrogenase (octanoyl-CoA), EC 1.3.99.3, 1.3.99.-, 1.3.3.6, 1.3.8.8, 1.3.8.7
   FAD + Octanoyl-CoA (n-C8:0CoA) ⇌ FADH2 + Trans-Oct-2-enoyl-CoA  (cytosol)
   Genes: fadE [EC042_0238]

6. 3-hydroxyacyl-CoA dehydratase (3-hydroxyoctanoyl-CoA), EC 4.2.1.17, 4.2.1.74
   (S)-3-Hydroxyoctanoyl-CoA ⇌ H2O + Trans-Oct-2-enoyl-CoA  (cytosol)
   Genes: fadB [EC042_4224] or fadJ [EC042_2581]

7. Acyl-CoA dehydrogenase (decanoyl-CoA), EC 1.3.99.3
   Decanoyl-CoA (n-C10:0CoA) + FAD ⇌ Trans-Dec-2-enoyl-CoA + FADH2  (cytosol)
   Genes: fadE [EC042_0238]

8. 3-hydroxyacyl-CoA dehydratase (3-hydroxydecanoyl-CoA), EC 4.2.1.17, 4.2.1.74
   (S)-3-Hydroxydecanoyl-CoA ⇌ Trans-Dec-2-enoyl-CoA + H2O  (cytosol)
   Genes: fadB [EC042_4224] or fadJ [EC042_2581]

9. Acyl-CoA dehydrogenase (dodecanoyl-CoA), EC 1.3.99.3, 1.3.99.-, 1.3.3.6, 1.3.8.8, 1.3.8.7
   Dodecanoyl-CoA (n-C12:0CoA) + FAD ⇌ Trans-Dodec-2-enoyl-CoA + FADH2  (cytosol)
   Genes: fadE [EC042_0238]

10. 3-hydroxyacyl-CoA dehydratase (3-hydroxydodecanoyl-CoA), EC 4.2.1.17, 4.2.1.74
   (S)-3-Hydroxydodecanoyl-CoA ⇌ Trans-Dodec-2-enoyl-CoA + H2O  (cytosol)
   Genes: fadB [EC042_4224] or fadJ [EC042_2581]

11. Acyl-CoA dehydrogenase (tetradecanoyl-CoA), EC 1.3.99.3, 1.3.8.9, 1.3.99.-, 1.3.3.6, 1.3.8.8, 1.3.8.7
   FAD + Tetradecanoyl-CoA (n-C14:0CoA) ⇌ FADH2 + Trans-Tetradec-2-enoyl-CoA  (cytosol)
   Genes: fadE [EC042_0238]

12. 3-cis-2-trans-enoyl-CoA isomerase, EC 5.3.3.8
   Tetradecenoyl-CoA (n-C14:1CoA) ⇌ Trans-Tetradec-2-enoyl-CoA  (cytosol)
   Genes: fadB [EC042_4224]

13. 3-hydroxyacyl-CoA dehydratase (3-hydroxytetradecanoyl-CoA), EC 4.2.1.17, 4.2.1.74
   (S)-3-Hydroxytetradecanoyl-CoA ⇌ H2O + Trans-Tetradec-2-enoyl-CoA  (cytosol)
   Genes: fadB [EC042_4224] or fadJ [EC042_2581]

14. Acyl-CoA dehydrogenase (octadecanoyl-CoA)
   FAD + Stearoyl-CoA (n-C18:0CoA) ⇌ FADH2 + Trans-Octadec-2-enoyl-CoA  (cytosol)
   Genes: fadE [EC042_0238]

15. 3-cis-2-trans-enoyl-CoA isomerase, EC 5.3.3.8
   Octadecenoyl-CoA (n-C18:1CoA) ⇌ Trans-Octadec-2-enoyl-CoA  (cytosol)
   Genes: fadB [EC042_4224]

16. 3-hydroxyacyl-CoA dehydratase (3-hydroxyoctadecanoyl-CoA), EC 4.2.1.134, 4.2.1.17
   (S)-3-Hydroxyoctadecanoyl-CoA ⇌ H2O + Trans-Octadec-2-enoyl-CoA  (cytosol)
   Genes: fadB [EC042_4224] or fadJ [EC042_2581]

17. 3-cis-2-trans-enoyl-CoA isomerase, EC 5.3.3.8
   Hexadecenoyl-CoA (n-C16:1CoA) ⇌ Trans-Hexadec-2-enoyl-CoA  (cytosol)
   Genes: fadB [EC042_4224]

18. Acyl-CoA dehydrogenase (hexadecanoyl-CoA), EC 1.3.99.3, 1.3.8.9, 1.3.99.-, 1.3.3.6, 1.3.8.8, 1.3.8.7
   FAD + Palmitoyl-CoA (n-C16:0CoA) ⇌ FADH2 + Trans-Hexadec-2-enoyl-CoA  (cytosol)
   Genes: fadE [EC042_0238]

19. 3-hydroxyacyl-CoA dehydratase (3-hydroxyhexadecanoyl-CoA), EC 4.2.1.17, 4.2.1.74
   (S)-3-Hydroxyhexadecanoyl-CoA ⇌ H2O + Trans-Hexadec-2-enoyl-CoA  (cytosol)
   Genes: fadB [EC042_4224] or fadJ [EC042_2581]

20. 3-cis-2-trans-enoyl-CoA isomerase, EC 5.3.3.8
   Octadecenoyl-CoA (n-C18:1CoA) → Trans-Octadec-2-enoyl-CoA  (cytosol)
   Genes: fadB [EC042_4224]

21. 3-cis-2-trans-enoyl-CoA isomerase, EC 5.3.3.8
   Hexadecenoyl-CoA (n-C16:1CoA) → Trans-Hexadec-2-enoyl-CoA  (cytosol)
   Genes: fadB [EC042_4224]

22. 3-cis-2-trans-enoyl-CoA isomerase, EC 5.3.3.8
   Tetradecenoyl-CoA (n-C14:1CoA) → Trans-Tetradec-2-enoyl-CoA  (cytosol)
   Genes: fadB [EC042_4224]

23. Acetyl-CoA acyltransferase (hexadecanoyl-CoA), (r)
   3-Oxooctadecanoyl-CoA + CoA ⇌ Acetyl-CoA + Palmitoyl-CoA (n-C16:0CoA)  (cytosol)
   Genes: fadI [EC042_2582] or fadA [EC042_4223]

24. Acetyl-CoA C-acetyltransferase, EC 2.3.1.9
   2 Acetyl-CoA ⇌ Acetoacetyl-CoA + CoA  (cytosol)
   Genes: atoB [EC042_2465] or fadI [EC042_2582] or fadA [EC042_4223]

25. 3-hydroxyacyl-CoA dehydrogenase (acetoacetyl-CoA), EC 1.1.1.35
   Acetoacetyl-CoA + H+ + NADH ⇌ (S)-3-Hydroxybutanoyl-CoA + NAD+  (cytosol)
   Genes: fadB [EC042_4224] or fadJ [EC042_2581]

26. 3-hydroxyacyl-CoA dehydrogenase (acetoacetyl-CoA), EC 1.1.1.35
   (S)-3-Hydroxybutanoyl-CoA + NAD+ → Acetoacetyl-CoA + H+ + NADH  (cytosol)
   Genes: fadB [EC042_4224] or fadJ [EC042_2581]

27. Acetyl-CoA C-acyltransferase (butanoyl-CoA) (r), EC 2.3.1.9, 2.3.1.16
   Acetyl-CoA + Butanoyl-CoA ⇌ 3-Oxohexanoyl-CoA + CoA  (cytosol)
   Genes: fadI [EC042_2582] or fadA [EC042_4223]

28. 3-hydroxyacyl-CoA dehydrogenase (3-oxohexanoyl-CoA), EC 1.1.1.35, 1.1.1.211
   3-Oxohexanoyl-CoA + H+ + NADH ⇌ (S)-3-Hydroxyhexanoyl-CoA + NAD+  (cytosol)
   Genes: fadB [EC042_4224] or fadJ [EC042_2581]

29. 3-hydroxyacyl-CoA dehydrogenase (3-oxohexanoyl-CoA), EC 1.1.1.35, 1.1.1.211
   (S)-3-Hydroxyhexanoyl-CoA + NAD+ → 3-Oxohexanoyl-CoA + H+ + NADH  (cytosol)
   Genes: fadB [EC042_4224] or fadJ [EC042_2581]

30. Acetyl-CoA C-acyltransferase (hexanoyl-CoA) (r), EC 2.3.1.9
   Acetyl-CoA + Hexanoyl-CoA (n-C6:0CoA) ⇌ 3-Oxooctanoyl-CoA + CoA  (cytosol)
   Genes: fadI [EC042_2582] or fadA [EC042_4223]

31. 3-hydroxyacyl-CoA dehydrogenase (3-oxooctanoyl-CoA), EC 1.1.1.35, 1.1.1.211
   3-Oxooctanoyl-CoA + H+ + NADH ⇌ (S)-3-Hydroxyoctanoyl-CoA + NAD+  (cytosol)
   Genes: fadB [EC042_4224] or fadJ [EC042_2581]

32. 3-hydroxyacyl-CoA dehydrogenase (3-oxooctanoyl-CoA), EC 1.1.1.35, 1.1.1.211
   (S)-3-Hydroxyoctanoyl-CoA + NAD+ → 3-Oxooctanoyl-CoA + H+ + NADH  (cytosol)
   Genes: fadJ [EC042_2581] or fadB [EC042_4224]

33. Acetyl-CoA C-acyltransferase (octanoyl-CoA) (r), EC 2.3.1.9, 2.3.1.16
   Acetyl-CoA + Octanoyl-CoA (n-C8:0CoA) ⇌ 3-Oxodecanoyl-CoA + CoA  (cytosol)
   Genes: fadI [EC042_2582] or fadA [EC042_4223]

34. 3-hydroxyacyl-CoA dehydrogenase (3-oxodecanoyl-CoA), EC 1.1.1.35, 1.1.1.211
   3-Oxodecanoyl-CoA + H+ + NADH ⇌ (S)-3-Hydroxydecanoyl-CoA + NAD+  (cytosol)
   Genes: fadB [EC042_4224] or fadJ [EC042_2581]

35. 3-hydroxyacyl-CoA dehydrogenase (3-oxodecanoyl-CoA), EC 1.1.1.35, 1.1.1.211
   (S)-3-Hydroxydecanoyl-CoA + NAD+ → 3-Oxodecanoyl-CoA + H+ + NADH  (cytosol)
   Genes: fadB [EC042_4224] or fadJ [EC042_2581]

36. Acetyl-CoA C-acyltransferase (decanoyl-CoA) (r), EC 2.3.1.9
   Acetyl-CoA + Decanoyl-CoA (n-C10:0CoA) ⇌ 3-Oxododecanoyl-CoA + CoA  (cytosol)
   Genes: fadI [EC042_2582] or fadA [EC042_4223]

37. 3-hydroxyacyl-CoA dehydrogenase (3-oxododecanoyl-CoA), EC 1.1.1.35, 1.1.1.211
   3-Oxododecanoyl-CoA + H+ + NADH ⇌ (S)-3-Hydroxydodecanoyl-CoA + NAD+  (cytosol)
   Genes: fadB [EC042_4224] or fadJ [EC042_2581]

38. 3-hydroxyacyl-CoA dehydrogenase (3-oxododecanoyl-CoA), EC 1.1.1.35, 1.1.1.211
   (S)-3-Hydroxydodecanoyl-CoA + NAD+ → 3-Oxododecanoyl-CoA + H+ + NADH  (cytosol)
   Genes: fadB [EC042_4224] or fadJ [EC042_2581]

39. Acetyl-CoA C-acyltransferase (dodecanoyl-CoA) (r), EC 2.3.1.9, 2.3.1.16
   Acetyl-CoA + Dodecanoyl-CoA (n-C12:0CoA) ⇌ 3-Oxotetradecanoyl-CoA + CoA  (cytosol)
   Genes: fadI [EC042_2582] or fadA [EC042_4223]

40. 3-hydroxyacyl-CoA dehydrogenase (3-oxotetradecanoyl-CoA), EC 1.1.1.35, 1.1.1.211
   3-Oxotetradecanoyl-CoA + H+ + NADH ⇌ (S)-3-Hydroxytetradecanoyl-CoA + NAD+  (cytosol)
   Genes: fadB [EC042_4224] or fadJ [EC042_2581]

41. 3-hydroxyacyl-CoA dehydrogenase (3-oxotetradecanoyl-CoA), EC 1.1.1.35, 1.1.1.211
   (S)-3-Hydroxytetradecanoyl-CoA + NAD+ → 3-Oxotetradecanoyl-CoA + H+ + NADH  (cytosol)
   Genes: fadB [EC042_4224] or fadJ [EC042_2581]

42. Acetyl-CoA C-acyltransferase (tetradecanoyl-CoA) (r), EC 2.3.1.9, 2.3.1.16, 2.3.1.155
   Acetyl-CoA + Tetradecanoyl-CoA (n-C14:0CoA) ⇌ 3-Oxohexadecanoyl-CoA + CoA  (cytosol)
   Genes: fadI [EC042_2582] or fadA [EC042_4223]

43. 3-hydroxyacyl-CoA dehydrogenase (3-oxohexadecanoyl-CoA), EC 1.1.1.35, 1.1.1.211
   3-Oxohexadecanoyl-CoA + H+ + NADH ⇌ (S)-3-Hydroxyhexadecanoyl-CoA + NAD+  (cytosol)
   Genes: fadB [EC042_4224] or fadJ [EC042_2581]

44. 3-hydroxyacyl-CoA dehydrogenase (3-oxohexadecanoyl-CoA), EC 1.1.1.35, 1.1.1.211
   (S)-3-Hydroxyhexadecanoyl-CoA + NAD+ → 3-Oxohexadecanoyl-CoA + H+ + NADH  (cytosol)
   Genes: fadB [EC042_4224] or fadJ [EC042_2581]

45. Acetyl-CoA ACP transacylase, EC 2.3.1.180, 2.3.1.85, 2.3.1.86, 2.3.1.179, 2.3.1.-, 2.3.1.38, 2.3.1.41
   Acyl carrier protein + Acetyl-CoA ⇌ Acetyl-ACP + CoA  (cytosol)
   Genes: acpP [EC042_1164] and fabH [EC042_1161]

46. Beta-ketoacyl-ACP synthase, EC 2.3.1.180, 2.3.1.85, 2.3.1.86, 2.3.1.179, 2.3.1.-, 2.3.1.41
   Acetyl-ACP + H+ + Malonyl-[acyl-carrier protein] → Acyl carrier protein + Acetoacetyl-ACP + CO2  (cytosol)
   Genes: fabB [EC042_2564] or fabF [EC042_1165]

47. Malonyl-CoA-ACP transacylase, EC 2.3.1.85, 2.3.1.86, 2.3.1.0, 2.3.1.39, 2.3.1.-
   Acyl carrier protein + Malonyl CoA ⇌ CoA + Malonyl-[acyl-carrier protein]  (cytosol)
   Genes: acpP [EC042_1164] and fabD [EC042_1162]

48. Malonyl-ACP decarboxylase, EC 4.1.1.87
   H+ + Malonyl-[acyl-carrier protein] → Acetyl-ACP + CO2  (cytosol)
   Genes: fabB [EC042_2564]

49. Beta-ketoacyl-ACP synthase (2), EC 2.3.1.180
   Acetyl-CoA + H+ + Malonyl-[acyl-carrier protein] → Acetoacetyl-ACP + CO2 + CoA  (cytosol)
   Genes: fabH [EC042_1161]

50. Acetyl-CoA carboxylase, EC 6.4.1.2
   Acetyl-CoA + ATP + Bicarbonate → ADP + H+ + Malonyl CoA + Phosphate  (cytosol)
   Genes: accA [EC042_0183] and accD [EC042_2557] and accB [EC042_3538] and accC [EC042_3539]

51. 3-hydroxyacyl-CoA dehydrogenase (3-oxooctadecanoyl-CoA), peroxisomal, EC 1.1.1.35
   3-Oxooctadecanoyl-CoA + H+ + NADH ⇌ (S)-3-Hydroxyoctadecanoyl-CoA + NAD+  (cytosol)
   Genes: fadB [EC042_4224] or fadJ [EC042_2581]

52. 3-hydroxyacyl-CoA dehydrogenase (3-oxooctadecanoyl-CoA), EC 1.1.1.35
   (S)-3-Hydroxyoctadecanoyl-CoA + NAD+ → 3-Oxooctadecanoyl-CoA + H+ + NADH  (cytosol)
   Genes: fadB [EC042_4224] or fadJ [EC042_2581]

Subsystem: Membrane Lipid Metabolism